Protein YhfA (yhfA, b3356, UniProt P0ADX1)

Organism: Escherichia coli K-12 MG1655
General function: response to oxidative stress

Gene Ontology:
Function: response to oxidative stress